N(7)-methylguanine-tRNA biosynthesis in Yarrowia lipolytica (strain CLIB 122 / E 150) (Yeast) (Candida lipolytica)

Class: tRNA modification

Member: tRNA (guanine-N(7)-)-methyltransferase, gene TRM8 (YALI0B19558g), UniProt Q6CE12, EC 2.1.1.33
  guanosine(46) in tRNA + S-adenosyl-L-methionine = N(7)-methylguanosine(46) in tRNA + S-adenosyl-L-homocysteine [RHEA:42708]
  Location: Nucleus
  Function: Catalyzes the formation of N(7)-methylguanine at position 46 (m7G46) in tRNA.
  Evidence for the pathway: by sequence model
Member: tRNA (guanine-N(7)-)-methyltransferase non-catalytic subunit TRM82, gene TRM82 (YALI0E04785g), UniProt Q6C705
  Location: Nucleus
  Function: Required for the formation of N(7)-methylguanine at position 46 (m7G46) in tRNA. In the complex, it is required to stabilize and induce conformational changes of the catalytic subunit.
  Evidence for the pathway: by sequence model
